Candidate Homo sapiens genes, from OCR of the figure and alias matching: CAMP, PPL, SMN1, VAV2

Caption: Summary of the available strategies enabling the manipulation of ephrin-A:EphA signaling. Red and green arrows indicate inhibitor and activator effects respectively. Details are provided in .
Paper: Approaches to Manipulate Ephrin-A:EphA Forward Signaling Pathway. Sarah Baudet, et al. Pharmaceuticals (Basel). 2020 Jul;13(7):140. PMC7407804, F2
Pathway figure: Summary of the available strategies enabling the manipulation of ephrin-A:EphA signaling
